Tetrachlorodibenzodioxin
Sterna hirundo, Comparative Toxicogenomics Database, MeSH D013749

Interactions in context:
- AHR protein binds to Tetrachlorodibenzodioxin (PMID 16606854)
